IGKV1-32 (immunoglobulin kappa variable 1-32 (pseudogene))
Signalling relations curated in SPIKE. Organism: Homo sapiens.

Interacts with: RBL1 (IP) [PMID 17353931]